GWAS indicates potential peripheral regulatory factors linking hyperglycemia, hyperfructosemia and disrupted lipid metabolism with retinopathy
Multi-omics analysis of potential metabolic networks linking peripheral metabolic changes to inflammatory retinal conditions in STZ-induced early diabetic retinopathy. Xiaonan Zhang, et al. Biochem Biophys Rep. 2025 Sep;43(NA). PMC12420515, F6

GWAS indicates potential peripheral regulatory factors linking hyperglycemia, hyperfructosemia and disrupted lipid metabolism with retinopathy. Integration of peripheral metabolic pathways in early-onset diabetic retinopathy, highlighting the coincidence of elevated glucose and fructose (in red font) in peripheral serum and retina. The figure also illustrates the involvement of metabolizing enzymes with Single Nucleotide Polymorphisms (SNPs) reported in GWAS studies of diabetic patients (framed in green with red font)

Automatic matches of the figure's words to Homo sapiens gene names (unchecked): AKR1B10, AKR1B1, SORD, HK1, HK3, HK2, ADPGK, GCK, G6PC1, KHK, HKDC1, GPI, MPI, ALDOA, ALDOC, ALDOB, PFKL, PFKM, FBP1, FBP2, PFKP, TKFC, PKLR, PKM, PCK1, PCK2, ACLY, ACACA, PPT2, FASN, PPT1, HMGCR, ACSL1, ACSBG2, ACSBG1, ACSL3, ACSL4, ACSL6, ACSL5, ACTA1, SOAT2, LIPA
Automatic matches of the figure's words to Mus musculus gene names (unchecked): Akr1b10, Akr1b1, Sord, Hk1, Hk3, Hk2, Adpgk, Gck, G6pc1, Khk, Hkdc1, Mpi, Aldoa, Aldoc, Aldob, Pfkl, Pfkm, Fbp1, Pfkp, Tkfc, Pklr, Pkm, Pck1, Pck2, Acly, Acaca, Ppt2, Fasn, Ppt1, Hmgcr, Acsl1, Acsbg2, Acsbg1, Acsl3, Acsl4, Acsl6, Acsl5, Acta1, Soat2, Lipa
